FAD reductase (NADH)
Rhea reaction RHEA:30147

Enzyme classification: EC 1.5.1.37, FAD reductase (NADH); EC 1.5.1.45, FAD reductase [NAD(P)H]
Equation: FADH2 + NAD(+) = FAD + NADH + 2 H(+)
Left side:
- FADH2 [FADH2(2−)]: CHEBI:58307; formula C27H33N9O15P2, charge -2; SMILES Cc1cc2c(cc1C)N(C[C@H](O)[C@H](O)[C@H](O)COP(=O)([O-])OP(=O)([O-])OC[C@H]1O[C@@H](n3cnc4c(N)ncnc43)[C@H](O)[C@@H]1O)c1[nH]c(=O)[nH]c(=O)c1N2
- NAD(+) [NAD(1−)]: CHEBI:57540; formula C21H26N7O14P2, charge -1; SMILES NC(=O)c1ccc[n+]([C@@H]2O[C@H](COP(=O)([O-])OP(=O)([O-])OC[C@H]3O[C@@H](n4cnc5c(N)ncnc54)[C@H](O)[C@@H]3O)[C@@H](O)[C@H]2O)c1
Right side:
- FAD [FAD(3−)]: CHEBI:57692; formula C27H30N9O15P2, charge -3; SMILES Cc1cc2nc3c(=O)[n-]c(=O)nc-3n(C[C@H](O)[C@H](O)[C@H](O)COP(=O)([O-])OP(=O)([O-])OC[C@H]3O[C@@H](n4cnc5c(N)ncnc54)[C@H](O)[C@@H]3O)c2cc1C
- NADH [NADH(2−)]: CHEBI:57945; formula C21H27N7O14P2, charge -2; SMILES NC(=O)C1=CN([C@@H]2O[C@H](COP(=O)([O-])OP(=O)([O-])OC[C@H]3O[C@@H](n4cnc5c(N)ncnc54)[C@H](O)[C@@H]3O)[C@@H](O)[C@H]2O)C=CC1
- 2 x H(+) [hydron]: CHEBI:15378; formula H, charge 1; SMILES [H+]
Reaction SMILES (left to right): CC1=CC2=C(C=C1C)N(C[C@H](O)[C@H](O)[C@H](O)COP(=O)([O-])OP(=O)([O-])OC[C@H]1O[C@@H](N3C=NC4=C3N=CN=C4N)[C@H](O)[C@@H]1O)C1=C(N2)C(=O)NC(=O)N1.NC(=O)C1=CC=C[N+]([C@@H]2O[C@H](COP(=O)([O-])OP(=O)([O-])OC[C@H]3O[C@@H](N4C=NC5=C4N=CN=C5N)[C@H](O)[C@@H]3O)[C@@H](O)[C@H]2O)=C1>>CC1=CC2=C(C=C1C)N(C[C@H](O)[C@H](O)[C@H](O)COP(=O)([O-])OP(=O)([O-])OC[C@H]1O[C@@H](N3C=NC4=C3N=CN=C4N)[C@H](O)[C@@H]1O)C1=NC(=O)[N-]C(=O)C1=N2.NC(=O)C1=CN([C@@H]2O[C@H](COP(=O)([O-])OP(=O)([O-])OC[C@H]3O[C@@H](N4C=NC5=C4N=CN=C5N)[C@H](O)[C@@H]3O)[C@@H](O)[C@H]2O)C=CC1.[H+].[H+]
Status: approved, chemically balanced.
Gene Ontology function: GO:0003954 NADH dehydrogenase activity
Cross-references: EcoCyc RXN-8506; MetaCyc RXN-8506; KEGG R09748; MetaCyc RXN-13750
Specific form of: A + NADH + H(+) = AH2 + NAD(+) (RHEA:11356); a reduced flavin + NAD(+) = an oxidized flavin + NADH + 2 H(+) (RHEA:31303); FADH2 + A = FAD + AH2 + H(+) (RHEA:58680)

Enzymes curated in Swiss-Prot (13 proteins, 13 organisms):
- Acinetobacter baylyi (strain ATCC 33305 / BD413 / ADP1): tgnA, Flavin-dependent trigonelline monooxygenase, reductase component (Q6F9F5; physiological direction right-to-left; experimental; PMID:29686076)
- Aspergillus oryzae (strain ATCC 42149 / RIB 40) (Yellow koji mold): aoiQ, Bifunctional methyltransferase-halogenase aoiQ (Q2U888; physiological direction right-to-left; experimental; PMID:33957045)
- Burkholderia cepacia (Pseudomonas cepacia): tftC, NADH:FAD oxidoreductase (O87008; experimental; PMID:12700257, PMID:19915006)
- Geobacillus thermodenitrificans (strain NG80-2): GTNG_3158, NAD(P)H-dependent FAD/FMN reductase GTNG_3158 (A4IT49; experimental; PMID:19942660)
- Mycolicibacterium goodii (Mycobacterium goodii): dszD, NADH:FMN oxidoreductase (B6CDL6; experimental; PMID:19144512)
- Pseudomonas aeruginosa (strain ATCC 15692 / DSM 22644 / CIP 104116 / JCM 14847 / LMG 12228 / 1C / PRS 101 / PAO1): hpaC, 4-hydroxyphenylacetate 3-monooxygenase reductase component (Q9HWT6; experimental; PMID:20000468)
- Pseudomonas putida (Arthrobacter siderocapsulatus): Flavin reductase (M4YFG7; experimental; PMID:23524667)
- Rhizobium sp. (strain MTP-10005): graD, FADH(2)-dependent resorcinol hydroxylase, reductase component (A1IIX5; physiological direction right-to-left; experimental; PMID:17158677)
- Streptomyces globisporus: sgcE6, NADH-dependent FAD reductase (Q8GME2; physiological direction right-to-left; experimental; PMID:19817865, PMID:18426211)
- Aspergillus nidulans (strain FGSC A4 / ATCC 38163 / CBS 112.46 / NRRL 194 / M139) (Emericella nidulans): ndlE, Bifunctional methyltransferase-halogenase ndlE (C8VB32; physiological direction right-to-left; by similarity)
- Penicillium nalgiovense: ngvE, Flavin-dependent halogenase ngvE (A0A1V6YVX2; physiological direction right-to-left; by similarity)
- Trichoderma harzianum (strain CBS 226.95 / KCTC 16976) (Green mold) (Hypocrea lixii): hznE, Bifunctional methyltransferase-halogenase hznE (A0A2T4A5D4; physiological direction right-to-left; by similarity)
- Trichoderma reesei (strain QM6a) (Filamentous fungus) (Hypocrea jecorina): dia5, Bifunctional methyltransferase-halogenase dia5 (G0RVB5; physiological direction right-to-left; by similarity)

Literature: PMID:8436123, PMID:19942660, PMID:12700257, PMID:19915006, PMID:8360156
